Reaction: FAD + Palmitoyl-CoA <-> FADH2 + trans-Hexadec-2-enoyl-CoA (SABIO-RK)

Homo sapiens: long-chain-acyl-CoA dehydrogenase (EC 1.3.8.8), ACADM (P11310). Source: Purification and properties of short chain acyl-CoA, medium chain acyl-CoA, and isovaleryl-CoA dehydrogenases from human liver (PMID 3597357).
  FAD + Palmitoyl-CoA => trans-Hexadec-2-enoyl-CoA + FADH2; tissue liver; activated by Phenazine methosulfate
  Palmitoyl-CoA + FAD => FADH2 + trans-Hexadec-2-enoyl-CoA; tissue liver; activated by Electron-transferring flavoprotein
  FAD + Palmitoyl-CoA => FADH2 + trans-Hexadec-2-enoyl-CoA; tissue liver; activated by Phenazine methosulfate; pH 8, 32 °C; concentration(FAD) 0.0001 M, concentration(unknown compound) 0.004 to 0.01 mg/ml, kcat 4.1 s^-1, Km(Palmitoyl-CoA) 2.38e-05 M, kcat/Km(Palmitoyl-CoA) 1.7e+05 M^-1 s^-1, concentration(Palmitoyl-CoA) 0.0001 M, concentration(Phenazine methosulfate) 0.003 M
Rattus norvegicus: long-chain-acyl-CoA dehydrogenase (EC 1.3.8.8), Acadl (P15650). Source: Purification and characterization of short-chain, medium-chain, and long-chain acyl-CoA dehydrogenases from rat liver mitochondria. Isolation of the holo- and apoenzymes and conversion of the apoenzyme to the holoenzyme (PMID 3968063).
  FAD + Palmitoyl-CoA => trans-Hexadec-2-enoyl-CoA + FADH2; tissue liver; activated by Phenazine methosulfate; pH 8, 32 °C; Km(Palmitoyl-CoA) 2.5e-06 M, kcat/Km(Palmitoyl-CoA) 2.16e+06 M^-1 s^-1, concentration(Phenazine methosulfate) 0.003 M, concentration(FAD) 0.0001 M, concentration(Palmitoyl-CoA) 0.0001 M, concentration(unknown compound) 0.002 to 0.02 mg/ml, kcat 5.4 s^-1
  FAD + Palmitoyl-CoA => FADH2 + trans-Hexadec-2-enoyl-CoA; tissue liver; activated by Phenazine methosulfate; pH 8, 37 °C; kcat 5.4 s^-1, kcat/Km(Phenazine methosulfate) 5e+04 M^-1 s^-1, concentration(FAD) 1.04e-06 M, Km(Phenazine methosulfate) 0.001 M, concentration(Palmitoyl-CoA) 0.0001 M
  Palmitoyl-CoA + FAD => FADH2 + trans-Hexadec-2-enoyl-CoA; tissue liver; activated by Electron-transferring flavoprotein; pH 8, 37 °C; Km(Electron-transferring flavoprotein) 8.3e-06 M, concentration(Palmitoyl-CoA) 0.0001 M, kcat/Km(Electron-transferring flavoprotein) 7.2e+05 M^-1 s^-1, concentration(FAD) 1.04e-06 M, kcat 6 s^-1
  FAD + Palmitoyl-CoA => FADH2 + trans-Hexadec-2-enoyl-CoA; tissue liver; activated by Phenazine methosulfate; rate law Competitive product inhibition; pH 8, 32 °C; concentration(FAD) 0.0001 M, Ki(trans-Hexadec-2-enoyl-CoA) 2.85e-05 M, concentration(unknown compound) 0.002 to 0.02 mg/ml, concentration(Phenazine methosulfate) 0.003 M, concentration(Palmitoyl-CoA) 0.0001 M
Rattus norvegicus: long-chain-acyl-CoA dehydrogenase (EC 1.3.8.8), Acadl (P15650). Source: Separation and properties of five distinct acyl-CoA dehydrogenases from rat liver mitochondria. Identification of a new 2-methyl branched chain acyl-CoA dehydrogenase (PMID 6401712).
  FAD + Palmitoyl-CoA => FADH2 + trans-Hexadec-2-enoyl-CoA; tissue liver; activated by Phenazine methosulfate; pH 8, 32 °C; concentration(Phenazine methosulfate) 6e-05 to 0.003 M, concentration(FAD) 0.0001 M, Km(Phenazine methosulfate) 0.0011 M, concentration(Palmitoyl-CoA) 0.0001 M
  Palmitoyl-CoA + FAD => FADH2 + trans-Hexadec-2-enoyl-CoA; tissue liver; activated by Phenazine methosulfate; pH 8, 32 °C; concentration(FAD) 0.001 to 0.02 M, concentration(Palmitoyl-CoA) 0.0001 M, concentration(Phenazine methosulfate) 0.003 M, Km(FAD) 1.4e-06 M